Il17rd: innate immunity interactions
Curated in InnateDB. Organism: Mus musculus.

Il17rd interacts with Il17ra (physical association). coimmunoprecipitation, fibroblast, embryonic fibroblast cell line, PMID 19079364; anti bait coimmunoprecipitation, fibroblast, embryo, PMID 19079364
MAP3K7 interacts with Il17rd (physical association). anti bait coimmunoprecipitation, epithelial cell, kidney cell line, PMID 15277532
MAP3K7 physically interacts with Il17rd (physical interaction). anti tag coimmunoprecipitation, kidney cell line, PMID 15277532; coimmunoprecipitation, kidney cell line, PMID 15277532
Myd88 interacts with Il17rd (physical association). anti tag coimmunoprecipitation, epithelial cell, embryonic kidney cell line, PMID 25808990
Ticam1 interacts with Il17rd (physical association). anti tag coimmunoprecipitation, epithelial cell, embryonic kidney cell line, PMID 25808990
Tirap interacts with Il17rd (physical association). anti tag coimmunoprecipitation, epithelial cell, embryonic kidney cell line, PMID 25808990
Tlr3 interacts with Il17rd (physical association). anti tag coimmunoprecipitation, epithelial cell, embryonic kidney cell line, PMID 25808990
Tlr4 interacts with Il17rd (physical association). anti tag coimmunoprecipitation, epithelial cell, embryonic kidney cell line, PMID 25808990